Oxidative stress in ovarian aging: a review
The role of oxidative stress in ovarian aging: a review. Fei Yan, et al. J Ovarian Res. 2022;15:100. PMC9434839, F3

OS-related signaling pathways in ovarian aging. Excess levels of ROS promote the dissociation of the Keap1-Nrf2 complex and Nrf2 translocation into the nucleus to bind to AREs, thus promoting the expression of antioxidant enzymes. Sirt can deacetylate key proteins involved in the cellular stress response such as FoxO, and regulate both telomerase activity and mitochondrial function through PGC1α. The MAPK cascade signaling pathway is activated by ROS to deliver extracellular signals to the nucleus, promote apoptosis, inhibit proliferation and induce cell cycle arrest. AKT plays an important role in the regulation of cellular redox homeostasis, and phosphorylated AKT can regulate a variety of downstream proteins (Bad, mTOR, Cyclins and Nrf2) to further regulate cellular apoptosis, autophagy and proliferation. FoxO senses cellular OS status and acts as a transcription factor to regulate cell apoptosis and the expression of antioxidant enzymes. Klotho regulates cellular oxidative homeostasis through the PI3K/AKT pathway, and the HPO axis through the FGF-Klotho endocrine system

Text mining of the figure suggests these Homo sapiens genes: KEAP1, BAD, NQO1, MTOR, CAT
Text mining of the figure suggests these Mus musculus genes: Keap1, 106821731, Bad, Nqo1, Mtor, ac, Fasl, Cat
